MNXR178534: RXN1F-88.c

Reaction: chlorophyll a + O2 = Chlorophyll b + H2O
Mass and charge balanced.
Compounds:
- chlorophyll a (MNXM1108239; chebi:18230), C55H72MgN4O5, charge 0, SMILES C=CC1=C2C=C3C(C)=C(CC)C4=[N+]3[Mg-2]35N2C(=C1C)C=C1[C@@H](C)[C@H](CCC(=O)OC/C=C(\C)CCC[C@H](C)CCC[C@H](C)CCCC(C)C)C(=[N+]13)C1=C2C(=C(C)C(=C4)N25)C(=O)[C@@H]1C(=O)OC
- O2 (MNXM735438; chebi:15379), O2, charge 0, SMILES O=O
- Chlorophyll b (MNXM1108242; keggC:C05307), C55H70MgN4O6, charge 0, SMILES C=CC1=C2/C=C3\N=C(/C=C4/C(C)=C5C(=O)C(C(=O)OC)C6=C5N4[Mg]N2C(=C1C)/C=C1\N=C6[C@@H](CCC(=O)OC/C=C(\C)CCC[C@H](C)CCC[C@H](C)CCCC(C)C)[C@@H]1C)C(CC)=C3C=O
- H2O (WATER; mnx:WATER), H2O, charge 0, SMILES [H]O[H]

The same reaction in each source database:
- ModelSEED rxn28813 (RXN1F-88.c; Chlorophyll a Oxygenase): O2 + Chlorophyll a = H2O + Chlorophyll b
- ModelSEED rxn31012 (RXN1F-88; Chlorophyll a Oxygenase; reac_1209): O2 + Chlorophyll a = H2O + Chlorophyll b
- ModelSEED rxn34025 (Chlorophyll a Oxygenase; JM_Cre_427): O2 + Chlorophyll a = H2O + Chlorophyll b
